A drug

Properties:
- Formula: C1175H1788N322O374S10
- Exact mass: 26712.7998
- Mol weight: 26729.37
- Type: Peptide Monoclonal antibody
- Sequence: MEIVMTQSPS TLSASVGDRV IITCQSSQSV YGNIWMAWYQ QKPGRAPKLL IYQASKLASG VPSRFSGSGS GAEFTLTISS LQPDDFATYY CQGNFNTGDR YAFGQGTKLT VLGGGGGSGG GGSGGGGSGG GGSEVQLVES GGGSVQPGGS LRLSCTASGF TISRSYWICW VRQAPGKGLE WVGCIYGDND ITPLYANWAK GRFTISRDTS KNTVYLQMNS LRAEDTATYY CARLGYADYA YDLWGQGTTV TVSS (Disulfide bridge: 24-91, 155-231, 169-184)

Efficacy:
- Anti-inflammatory, Immunomodulator, Anti-TNF-alpha antibody

Targets:
- TNF (TNFA, TNFSF2)

This drug is Licaminlimab (USAN/INN).
KEGG drug D12420

Classification:
- Target-based classification of drugs > Signaling molecules and receptors > Cytokines > Tumor necrosis factors > TNF (TNFA, TNFSF2)

Comment:
- Treatment of uveitis and dry eye

Cross-references:
- CAS: 1688648-13-6
- PubChem: 497620833
